MNXR111925: 11-cis-retinol: NADP oxidoreductase

Reaction: 11-cis-retinol (MNXM1363772) + NADP(+) (MNXM5) = 11-cis-retinal (MNXM1364166) + H(+) (MNXM1) + NADPH (MNXM738702)
Mass and charge balanced.
Compounds:
- 11-cis-retinol (MNXM1363772; chebi:16302), C20H30O, charge 0, SMILES CC1=C(/C=C/C(C)=C/C=C\C(C)=C\CO)C(C)(C)CCC1
- NADP(+) (MNXM5; chebi:58349), C21H25N7O17P3, charge -3, SMILES NC(=O)C1=CC=C[N+]([C@@H]2O[C@H](COP(=O)([O-])OP(=O)([O-])OC[C@H]3O[C@@H](N4C=NC5=C4N=CN=C5N)[C@H](OP(=O)([O-])[O-])[C@@H]3O)[C@@H](O)[C@H]2O)=C1
- 11-cis-retinal (MNXM1364166; chebi:16066), C20H28O, charge 0, SMILES CC1=C(/C=C/C(C)=C/C=C\C(C)=C\C=O)C(C)(C)CCC1
- H(+) (MNXM1; mnx:PROTON), H, charge 1, SMILES [H+]
- NADPH (MNXM738702; chebi:57783), C21H26N7O17P3, charge -4, SMILES NC(=O)C1=CN([C@@H]2O[C@H](COP(=O)([O-])OP(=O)([O-])OC[C@H]3O[C@@H](N4C=NC5=C4N=CN=C5N)[C@H](OP(=O)([O-])[O-])[C@@H]3O)[C@@H](O)[C@H]2O)C=CC1
EC numbers: 1.1.1; 1.1.1.-

The same reaction in each source database:
- BiGG CRETINOLOR2 (11-cis-retinol: NADP oxidoreductase): H+ + Nicotinamide adenine dinucleotide phosphate - reduced + 11-cis-Retinal = Nicotinamide adenine dinucleotide phosphate + 11-cis-Retinol
- BiGG RDH3a (Retinol dehydrogenase (11-cis,NADPH)): H+ + Nicotinamide adenine dinucleotide phosphate - reduced + 11-cis-Retinal = Nicotinamide adenine dinucleotide phosphate + 11-cis-Retinol
- KEGG R08380 (11-cis-retinol: NADP+ oxidoreductase): 11-cis-Retinol + NADP+ <=> 11-cis-Retinal + NADPH + H+
- MetaCyc RXN-13363: 11-cis-retinol + NADP+ = 11-cis-retinal + NADPH + H+
- Rhea 54912: 11-cis-retinol + NADP(+) = 11-cis-retinal + NADPH + H(+)
- ModelSEED rxn11891 (11-cis-retinol: NADP+ oxidoreductase; 11-cis-retinol dehydrogenase; R08380): NADP + 11-cis-Retinol = NADPH + H+ + 11-cis-Retinal
- VMH RDH3a: Nicotinamide adenine dinucleotide phosphate + 11-cis-retinol => h + Nicotinamide adenine dinucleotide phosphate - reduced + 11-cis-retinal
